ZNF286A: pathway-derived functional interactions
Reactome functional interaction network. Organism: Homo sapiens.

- ZNF286A is acted on by [expression control] BRCA1.